Pathway: L-valine biosynthesis
Organism: Burkholderia orbicola (strain MC0-3)

Class: Amino-acid biosynthesis

Sub-pathway: L-valine from pyruvate
Step 2 of 4: Ketol-acid reductoisomerase (NADP(+)), gene ilvC (Bcenmc03_2286), UniProt B1JVQ4, EC 1.1.1.86
  (2R)-2,3-dihydroxy-3-methylbutanoate + NADP(+) = (2S)-2-acetolactate + NADPH + H(+) [RHEA:22068]
  (2R,3R)-2,3-dihydroxy-3-methylpentanoate + NADP(+) = (S)-2-ethyl-2-hydroxy-3-oxobutanoate + NADPH + H(+) [RHEA:13493]
  Cofactors: Mg(2+)
  Evidence for the pathway: by sequence model
